Relations of Homo sapiens OR6C2 in Comparative Toxicogenomics Database, through Pathway Commons

OR6C2 is affected by aflatoxin B1 [PMID 27153756]; malathion [PMID 37047231].